Relations of Homo sapiens ME1 in Comparative Toxicogenomics Database, through Pathway Commons
Pathway Commons computed the links between genes from records about chemicals. Many just mean that two genes share a chemical or a treatment in the cited papers.

ME1 has its expression controlled by INS [PMID 28628672]; NOG [PMID 27188386]; PPARA [PMID 19710929].
ME1 is affected by 1,4-phenylenediamine [PMID 16314067]; 1-chloro-2,4-dinitrobenzene [PMID 20566472]; 17alpha-ethynylestradiol [PMID 20170705, 26865667]; 17beta-estradiol [PMID 19619570]; 17beta-hydroxy-5alpha-androstan-3-one [PMID 16631469]; 2,3,7,8-tetrachlorodibenzodioxine [PMID 16054898, 17555868, 18465118, 19619570, 19901195, 20558275 and 3 more]; 3-isobutyl-1-methyl-7H-xanthine [PMID 28628672]; 4,4'-sulfonyldiphenol [PMID 31601247]; Arsenic [PMID 32525701]; Arsenic Trioxide [PMID 15725085, 19417148, 20458559, 25258189, 26705709]; Augmentin [PMID 34767876]; Bandrowski's base [PMID 20566472]; Bisphenol B [PMID 34186270]; FREE Fe [PMID 20368581]; Iron [PMID 20368581]; Lactic Acid [PMID 20566472, 30851411]; N-methyl-4-phenylpyridinium [PMID 24810058]; Resveratrol [PMID 23557933, 26667767]; S-(1,2-dichlorovinyl)-L-cysteine [PMID 33725128, 36576512]; Selenium [PMID 19244175]; Vitamin D metabolite [PMID 20368581]; afimoxifene [PMID 19901195]; aflatoxin B1 [PMID 27153756, 30157460]; all-trans-retinoic acid [PMID 21934132, 33167477]; alpha-hexylcinnamaldehyde [PMID 20566472].
ME1 is affected by antimycin A [PMID 33512557]; aristolochic acid A [PMID 33212167]; azoxystrobin [PMID 33512557]; benzo[a]pyrene [PMID 20127859, 22316170, 27901495, 31255691]; benzoic acid [PMID 20566472]; beta-naphthoflavone [PMID 32858204]; bis(2-ethylhexyl) phthalate [PMID 19850644, 31163220]; bisphenol A [PMID 20170705, 21786754, 25181051, 27178563, 28628672, 29275510 and 1 more]; bisphenol F [PMID 34186270]; bortezomib [PMID 20977926]; butanal [PMID 26079696]; cadmium dichloride [PMID 24527689, 25596134]; cadmium sulfate [PMID 12064557]; cannabidiol [PMID 31518892]; carbamazepine [PMID 25979313]; celastrol [PMID 17010675]; chloroacetaldehyde [PMID 25596134]; cinnamyl alcohol [PMID 20566472]; cisplatin [PMID 25596134]; clavulanic acid [PMID 34767876]; clodronic acid [PMID 25596134]; cobalt dichloride [PMID 19320972, 19376846, 24386269]; copper(II) sulfate [PMID 19549813]; cosmetic [PMID 33325755]; cyclosporin A [PMID 25596134, 30008028].
ME1 is affected by daidzein [PMID 16865672]; deguelin [PMID 33512557]; dexamethasone [PMID 28628672]; dibenzo[a,l]pyrene [PMID 31255691]; dioxygen [PMID 25596134]; dipotassium bis[mu-tartrato(4-)]diantimonate(2-) trihydrate [PMID 28713220]; disulfiram [PMID 20566472]; dorsomorphin [PMID 27188386]; doxorubicin [PMID 29803840]; entinostat [PMID 27188386]; equol [PMID 16865672]; eugenol [PMID 20566472]; fenpyroximate [PMID 33512557]; flame retardant [PMID 33325755]; formaldehyde [PMID 23649840]; gedunin [PMID 17010675]; genistein [PMID 16865672, 26865667]; hexane [PMID 20566472]; hydrogen peroxide [PMID 12414654]; ifosfamide [PMID 25596134]; indometacin [PMID 28628672]; isoeugenol [PMID 20566472]; isoflavones [PMID 17374662]; isotretinoin [PMID 20436886]; ivermectin [PMID 32959892].
ME1 is affected by lead diacetate [PMID 22839698]; lipopolysaccharide [PMID 26667767]; menadione [PMID 12414654]; mercury dibromide [PMID 26272509, 27188386]; mercury dichloride [PMID 27188386]; metformin [PMID 28576465]; methyl salicylate [PMID 20566472]; methylmercury chloride [PMID 23179753, 26272509, 27188386, 28001369]; nickel sulfate [PMID 16314067, 20566472]; ochratoxin A [PMID 30008028]; p-chloromercuribenzoic acid [PMID 26272509, 27188386]; paracetamol [PMID 30008028, 30723492]; perfluorooctanoic acid [PMID 33325755]; phenylmercury acetate [PMID 26272509, 27188386]; phytoestrogen [PMID 33325755]; picoxystrobin [PMID 33512557]; pirinixic acid [PMID 19710929]; plasticiser [PMID 33325755]; potassium bromate [PMID 30008028]; propan-2-ol [PMID 20566472]; pyrimidifen [PMID 33512557]; rotenone [PMID 33512557]; sodium arsenite [PMID 25270620, 25493608, 28713220, 29361514, 31532247, 36586010]; sodium dodecyl sulfate [PMID 20566472]; sulforaphane [PMID 26833863, 31838189].
ME1 is affected by sunitinib [PMID 31533062]; tebufenpyrad [PMID 33512557]; tert-butyl hydroperoxide [PMID 12414654, 15336504]; thifluzamide [PMID 33512557]; trichostatin A [PMID 24935251, 26272509]; valproic acid [PMID 17292431, 17381134, 17963808, 23179753, 24383497, 24935251 and 6 more]; zoledronic acid [PMID 24714768, 25596134].